multiple organisms: enzymatic reactions outside pathways, EC 5.1

Source: MetaCyc

Reactions:
- a D-5-monosubstituted hydantoin <=> an L-5-monosubstituted hydantoin (EC 5.1.99.5; RXN-9781)
   enzyme: 5-monosubstituted-hydantoin racemase [Pseudomonas sp. NS671], encoded by hyuE (Q00924)
- trans-4-hydroxy-L-proline betaine <=> cis-4-hydroxy-D-proline betaine (EC 5.1.1.22; RXN-15948)
   enzyme: 4-hydroxyproline betaine 2-epimerase [Salipiger bermudensis HTCC2601], encoded by hpbD (R2601_01638)
   enzyme: 4-hydroxyproline betaine 2-epimerase [Paracoccus denitrificans], encoded by hpbD (Pden_1187)
- GDP-6-deoxy-4-keto-L-ribo-heptose <=> GDP-6-deoxy-4-keto-L-xylo-heptose (EC 5.1.3.-; RXN-16168)
   enzyme: GDP-6-deoxy-4-keto-L-ribo-heptose 3-epimerase, gene not recorded
   enzyme: enzyme [Campylobacter jejuni], encoded by mlghB
- keto-D-psicose <=> keto-D-fructose (EC 5.1.3.31, 5.1.3.30; RXN-14365)
   enzyme: D-psicose 3-epimerase [Pseudomonas cichorii], encoded by AB000361 (O50580); cofactors: Mn2+
   enzyme: D-psicose 3-epimerase [Agrobacterium tumefaciens], encoded by dpe (Atu4750); cofactors: Mn2+
- α-D-galactose 6-phosphate <=> β-D-galactose 6-phosphate (EC 5.1.3.-; RXN-14816)
   enzyme: D-galactose 6-phosphate 1-epimerase [Saccharomyces cerevisiae], encoded by YMR099C
- D-erythro-7,8-dihydroneopterin <=> D-threo-7,8-dihydroneopterin (EC 5.1.99.8; RXN-10856)
   enzyme: dihydroneopterin epimerase [Escherichia coli], encoded by folB (b3058); located in cytosol
   enzyme: 7,8-dihydroneopterin epimerase, gene not recorded (protein dihydroneopterin aldolase)
   enzyme: 7,8-dihydroneopterin epimerase [Arabidopsis thaliana], encoded by FOLB1; located in cytosol
- (S)-(+)-allantoin <=> (R)-(-)-allantoin (EC 5.1.99.3; ALLANTOIN-RACEMASE-RXN)
   enzyme: allantoin racemase [Klebsiella pneumoniae], encoded by hpxA (KPN_01788)
- α-D-glucose 6-phosphate <=> β-D-glucose 6-phosphate (EC 5.1.3.15; GLUCOSE-6-PHOSPHATE-1-EPIMERASE-RXN)
   enzyme: D-glucose 6-phosphate 1-epimerase [Saccharomyces cerevisiae], encoded by YMR099C
- lactose <=> epilactose (EC 5.1.3.11; RXN-15709)
   enzyme: lactose 2-epimerase [Ruminococcus albus], encoded by ce-ne1 (P0DKY4); activated by EGTA, Mg2+, Ca2+, EDTA, citrate; inhibited by p-chloromercuribenzoate, N-bromosuccinimide, Al3+, Ni2+, Fe3+, Ag+, Mn2+, Zn2+, Fe2+, Pb2+, iodoacetate, Cu2+, Co2+
- N-acetyl-α-neuraminate <=> N-acetyl-β-neuraminate (EC 5.1.3.24; RXN0-5329)
   enzyme: N-acetylneuraminate mutarotase [Escherichia coli], encoded by nanM (b4310); located in periplasm (sensu Gram-negative Bacteria)
- a (2S)-2-methylacyl-CoA <=> a (2R)-2-methylacyl-CoA (EC 5.1.99.4; 5.1.99.4-RXN)
   enzyme: alpha-methylacyl-CoA racemase [Homo sapiens], encoded by AMACR (Q9UHK6)
   enzyme: α-methylacyl-CoA racemase [Mycobacterium tuberculosis], encoded by mcr (Rv1143); located in cytosol
   enzyme: Alpha-methylacyl-CoA racemase [Homo sapiens], encoded by AMACR (Q96GH1); located in peroxisome, mitochondrion
- L-glutamine <=> D-glutamine (EC 5.1.1.10; RXN1G01-46)
   enzyme: glutamine racemase [Pseudomonas putida], encoded by alr (PP_3722); cofactors: pyridoxal 5'-phosphate; located in periplasm (sensu Gram-negative Bacteria)
- L-leucine <=> D-leucine (EC 5.1.1.10; RXN-20895)
   enzyme: leucine racemase [Pseudomonas putida], encoded by alr (PP_3722); cofactors: pyridoxal 5'-phosphate; located in periplasm (sensu Gram-negative Bacteria)
- (S)-lactate <=> (R)-lactate (EC 5.1.2.1; LACTATE-RACEMASE-RXN)
   enzyme: lactate racemase [Lactobacillus plantarum], encoded by larA (lp_0104); cofactors: pyridin-1-ium-3-thioamide-5-thiocarboxylate mononucleotide Ni pincer complex
- α-maltose <=> β-maltose (EC 5.1.3.21; 5.1.3.21-RXN)
   enzyme: maltose 1-epimerase, gene not recorded; inhibited by Cu2+, Hg2+
- L-aspartate => D-aspartate (EC 5.1.1.13; ASPARTATE-RACEMASE-RXN)
   enzyme: aspartate racemase [Enterococcus faecium], encoded by rac (EFAU004_01689)
- L-idarate <=> D-glucarate (EC 5.1.2.-; RXN0-5285)
   enzyme: L-idarate epimerase [Escherichia coli], encoded by gudD (b2787); located in cytosol
- isonocardicin A <=> nocardicin A (EC 5.1.1.14; NOCARDICIN-A-EPIMERASE-RXN)
   enzyme: nocardicin A C-9'-epimerase [Nocardia uniformis], encoded by nocJ (Q5J1R2); cofactors: pyridoxal 5'-phosphate
- GDP-6-deoxy-4-keto-D-lyxo-heptose <=> GDP-6-deoxy-4-keto-L-ribo-heptose (EC 5.1.3.-; RXN-16166)
   enzyme: GDP-6-deoxy-4-keto-D-lyxo-heptose 5-epimerase, gene not recorded
   enzyme: enzyme [Campylobacter jejuni], encoded by mlghB
- an N-acyl-D-glucosamine <=> an N-acyl-D-mannosamine (EC 5.1.3.8; N-ACYLGLUCOSAMINE-2-EPIMERASE-RXN)
   enzyme: N-acetyl-D-mannosamine 2-epimerase [Bacteroides fragilis], encoded by nanE (K1GBR8)
- L-homoserine <=> D-homoserine (EC 5.1.1.-; RXN0-7285)
   enzyme: homoserine racemase [Escherichia coli], encoded by ygeA (b2840); located in cytosol
- (5R)-5-benzyl-hydantoin <=> (5S)-5-benzyl-hydantoin (EC 5.1.99.5; RXN-9387)
   enzyme: 5-benzyl-hydantoin racemase [Arthrobacter aurescens], encoded by hyuA (Q9F466); activated by L-dithiothreitol; inhibited by Hg2+, iodoacetamide
- a [heparosan]-β-D-glucuronate <=> an [acharan]-α-L-iduronate (EC 5.1.3.36; RXN-16431)
   enzyme: heparosan-glucuronate 5-epimerase, gene not recorded
   enzyme: heparosan-glucuronate 5-epimerase [Lissachatina fulica], encoded by LC028065
- L-asparagine <=> D-asparagine (EC 5.1.1.10; RXN-20896)
   enzyme: asparagine racemase [Pseudomonas putida], encoded by alr (PP_3722); cofactors: pyridoxal 5'-phosphate; located in periplasm (sensu Gram-negative Bacteria)
- L-arginine <=> D-arginine (EC 5.1.1.10, 5.1.1.9; ARGININE-RACEMASE-RXN)
   enzyme: arginine racemase, gene not recorded (protein arginine racemase subunit); cofactors: pyridoxal 5'-phosphate; inhibited by L-penicillamine, hydroxylamine
   enzyme: arginine racemase [Pseudomonas putida], encoded by alr (PP_3722); cofactors: pyridoxal 5'-phosphate; located in periplasm (sensu Gram-negative Bacteria)
- GDP-6-deoxy-4-keto-D-arabino-heptose <=> GDP-6-deoxy-4-keto-L-xylo-heptose (EC 5.1.3.-; RXN-16167)
   enzyme: GDP-6-deoxy-4-keto-D-arabino-heptose 5-epimerase, gene not recorded
   enzyme: enzyme [Campylobacter jejuni], encoded by mlghB
- L-methionine <=> D-methionine (EC 5.1.1.10, 5.1.1.2; METHIONINE-RACEMASE-RXN)
   enzyme: methionine racemase [Pseudomonas putida], encoded by alr (PP_3722); cofactors: pyridoxal 5'-phosphate; located in periplasm (sensu Gram-negative Bacteria)
- keto-D-tagatose <=> keto-D-sorbose (EC 5.1.3.31; RXN-14364)
   enzyme: D-tagatose 3-epimerase [Pseudomonas cichorii], encoded by AB000361 (O50580); cofactors: Mn2+
- α-D-mannopyranose 6-phosphate <=> β-D-mannopyranose 6-phosphate (EC 5.1.3.-; RXN-14815)
   enzyme: D-mannose 6-phosphate 1-epimerase [Saccharomyces cerevisiae], encoded by YMR099C
- D-cellobiose <=> β-D-glucosyl-(1→4)-D-mannose (EC 5.1.3.11; CELLOBIOSE-EPIMERASE-RXN)
   enzyme: cellobiose 2-epimerase [Ruminococcus albus], encoded by ce-ne1 (P0DKY4); activated by citrate, EDTA, Ca2+, Mg2+, EGTA; inhibited by Fe2+, Pb2+, Zn2+, Mn2+, Ag+, Fe3+, Ni2+, Al3+, N-bromosuccinimide, p-chloromercuribenzoate, Co2+, Cu2+, iodoacetate
   enzyme: cellobiose 2-epimerase [Bacteroides fragilis], encoded by bfce (BF0774)
- GDP-α-D-mannose <=> GDP-β-L-galactose (EC 5.1.3.18; RXN-1882)
   enzyme: GDP-D-mannose:GDP-L-gulose epimerase [Arabidopsis thaliana], encoded by GME (At5g28840); cofactors: NADP+, NAD+; inhibited by L-galactono-1,4-lactone (allosteric), GDP-L-fucose, NADPH, NADH, L-ascorbate, GDP (competitive), GDP-α-D-glucose (competitive)
   enzyme: GDP-mannose 3,5-epimerase [Oryza sativa], encoded by GME-1 (Os10g0417600); activated by NADP+, NAD+; inhibited by GDP; located in cytosol
